Diabetes Mellitus and Heart Failure
Diabetes Mellitus and Heart Failure. Filippos Triposkiadis, et al. J Clin Med. 2021 Aug;10(16):3682. PMC8396967, F3

A model to demonstrate the metabolic vicious cycle whereby hyperglycemia-mediated stimulation of NOGPs fuels oxidative stress and further NOGP activation. The ROS produced by activation of the various NOGPs play a central role in fueling this vicious metabolic cycle. ROS produced by each pathway will further stimulate the respective NOGP as indicated, while also fueling the other NOGPs. The ROS produced will inhibit flux through the glycolytic pathway to further increase NOGP activation. In addition, higher ROS levels will deplete glutathione (GSH) and thus increase polyol pathway flux. Greater ROS availability will result in glucose autoxidation and lipid peroxidation that will generate increased AGEs. Increased ROS such as H2O2 can also directly cause activation of PKC. In addition, the polyol pathway plays a key role by activating other NOGPs. Here, it can generate fructose that can be further metabolized to produce AGEs and fructose-6-phosphate, which can lead to activation of the HBP, PKC, and AGEs. Mapanga, R.F., Essop MF. Am J Physiol Heart Circ Physiol 2016; 310: H153–H173 (Ref. []).
